Reaction: Gibberellin A15 open lactone <=> Gibberellin A44 diacid
KEGG reaction R06330

## Equation
Gibberellin A15 open lactone <=> Gibberellin A44 diacid

## Compounds
- Gibberellin A44 diacid (C06095, C20H28O6)
- Gibberellin A15 open lactone (C11860, C20H28O5)

## Substrate-product pairs
- Gibberellin A44 diacid / Gibberellin A15 open lactone (RC01581)

## Pathways
- Diterpenoid biosynthesis (map00904)

## Comment
- unclear reaction
